Curated chemical-gene interactions, Comparative Toxicogenomics Database
Organism: Oryctolagus cuniculus

Effects on cell and tissue processes:
- the compound results in decreased proton transmembrane transport, in Colon, Membranes (PMID 3021724)

Compound: Vanadates (MeSH D014638)
